Organism: Escherichia coli K-12

## Transport
L-Lysine [Periplasmic Space] + Adenosine triphosphate [Cytosol] + Water [Cytosol] => Adenosine diphosphate [Cytosol] + Phosphate [Cytosol] + Hydrogen Ion [Cytosol] + L-Lysine [Cytosol]; enzyme in Inner Membrane

## Subunits
Histidine transport system permease protein hisQ (hisQ, UniProt P52094). Involved in transporter activity. Part of the binding-protein-dependent transport system for histidine; probably responsible for the translocation of the substrate across the membrane.
Histidine transport ATP-binding protein hisP (hisP, UniProt P07109), 2 copies. Involved in nucleotide binding. Part of the binding-protein-dependent transport system for histidine. Probably responsible for energy coupling to the transport system.
Histidine transport system permease protein hisM (hisM, UniProt P0AEU3). Part of the histidine permease ABC transporter. Also part of a lysine/arginine/ornithine transporter. Probably responsible for the translocation of the substrate across the membrane. Required to relay the ATPase-inducing signal from the solute-binding protein to HisP (By similarity).
Lysine/arginine/ornithine-binding periplasmic protein (argT, UniProt P09551). Part of an ABC transporter involved in lysine, arginine and ornithine transport. Stimulates ATPase activity of HisP (By similarity).

Enzyme or complex: lysine / arginine / ornithine ABC transporter